Riboflavin biosynthesis in Mycobacterium bovis (strain BCG / Pasteur 1173P2)

Class: Cofactor biosynthesis

Sub-pathway: 2-hydroxy-3-oxobutyl phosphate from D-ribulose 5-phosphate
Step 1 of 1: Riboflavin biosynthesis protein RibBA, gene ribBA (BCG_1476), UniProt A1KIK4, EC 4.1.99.12, 3.5.4.25
  D-ribulose 5-phosphate = (2S)-2-hydroxy-3-oxobutyl phosphate + formate + H(+) [RHEA:18457]
  GTP + 4 H2O = 2,5-diamino-6-hydroxy-4-(5-phosphoribosylamino)-pyrimidine + formate + 2 phosphate + 3 H(+) [RHEA:23704]
  Cofactors: Mg(2+), Mn(2+), Zn(2+)
  Function: Catalyzes the conversion of D-ribulose 5-phosphate to formate and 3,4-dihydroxy-2-butanone 4-phosphate.
  Function: Catalyzes the conversion of GTP to 2,5-diamino-6-ribosylamino-4(3H)-pyrimidinone 5'-phosphate (DARP), formate and pyrophosphate.
  Evidence for the pathway: by sequence model

Sub-pathway: 5-amino-6-(D-ribitylamino)uracil from GTP
Step 1 of 4: Riboflavin biosynthesis protein RibBA, gene ribBA (BCG_1476), UniProt A1KIK4, EC 4.1.99.12, 3.5.4.25
  D-ribulose 5-phosphate = (2S)-2-hydroxy-3-oxobutyl phosphate + formate + H(+) [RHEA:18457]
  GTP + 4 H2O = 2,5-diamino-6-hydroxy-4-(5-phosphoribosylamino)-pyrimidine + formate + 2 phosphate + 3 H(+) [RHEA:23704]
  Cofactors: Mg(2+), Mn(2+), Zn(2+)
  Function: Catalyzes the conversion of D-ribulose 5-phosphate to formate and 3,4-dihydroxy-2-butanone 4-phosphate.
  Function: Catalyzes the conversion of GTP to 2,5-diamino-6-ribosylamino-4(3H)-pyrimidinone 5'-phosphate (DARP), formate and pyrophosphate.
  Evidence for the pathway: by sequence model
